Bone Marrow Diseases
Organism: Homo sapiens
Source: DisGeNet, disease

Members (3):
1. ABCC12, NQO2, TINF2